Dihydroneopterin triphosphate pyrophosphatase (nudB, b1865, UniProt P0AFC0); also called dATP pyrophosphohydrolase

Organism: Escherichia coli K-12 MG1655
EC: 3.6.1.67
Location: Cytoplasmic
General function: Involved in dATP pyrophosphohydrolase activity
Specific function: Catalyzes the hydrolysis of dihydroneopterin triphosphate to dihydroneopterin monophosphate and pyrophosphate. Required for efficient folate biosynthesis. Can also hydrolyze nucleoside triphosphates with a preference for dATP

Metabolites
7,8-dihydroneopterin 3'-triphosphate; dATP; Deoxyadenosine monophosphate; Dihydroneopterin monophosphate; Dihydroneopterin phosphate; Dihydroneopterin triphosphate; Hydrogen ion; Pyrophosphate; Water

Gene Ontology
Function: catalytic activity; dATP pyrophosphohydrolase activity; hydrolase activity; hydrolase activity, acting on acid anhydrides; hydrolase activity, acting on acid anhydrides, in phosphorus-containing anhydrides; nucleoside-triphosphate diphosphatase activity; pyrophosphatase activity
Process: cellular macromolecule metabolic process; DNA metabolic process; DNA repair; macromolecule metabolic process; metabolic process

References
PMID 9278503, PMID 8163538, PMID 17698004, PMID 16738553, PMID 9097040, PMID 8798731, PMID 1657895, PMID 1885548